Caption: Schematic illustration of the anti-inflammatory action and mechanism of SL in a macrophage RAW264.7 Cells.
Paper: Sophorolipid Suppresses LPS-Induced Inflammation in RAW264.7 Cells through the NF-κB Signaling Pathway. Ruiqi Xu, et al. Molecules. 2022 Aug;27(15):5037. PMC9370320, F9
Pathway figure: Sophorolipid Suppresses LPS-Induced Inflammation in RAW264.7 Cells through the NFKB Signaling Pathway
